IMP biosynthesis via de novo pathway in Drosophila pseudoobscura pseudoobscura (Fruit fly)

Class: Purine metabolism

Sub-pathway: N(1)-(5-phospho-D-ribosyl)glycinamide from 5-phospho-alpha-D-ribose 1-diphosphate
Step 2 of 2: Trifunctional purine biosynthetic protein adenosine-3, gene ade3, UniProt P16340, EC 6.3.4.13, 6.3.3.1, 2.1.2.2
  5-phospho-beta-D-ribosylamine + glycine + ATP = N(1)-(5-phospho-beta-D-ribosyl)glycinamide + ADP + phosphate + H(+) [RHEA:17453]
  2-formamido-N(1)-(5-O-phospho-beta-D-ribosyl)acetamidine + ATP = 5-amino-1-(5-phospho-beta-D-ribosyl)imidazole + ADP + phosphate + H(+) [RHEA:23032]
  N(1)-(5-phospho-beta-D-ribosyl)glycinamide + (6R)-10-formyltetrahydrofolate = N(2)-formyl-N(1)-(5-phospho-beta-D-ribosyl)glycinamide + (6S)-5,6,7,8-tetrahydrofolate + H(+) [RHEA:15053]
  Function: Trifunctional enzyme required for de novo purine biosynthesis.
  Evidence for the pathway: by similarity

Sub-pathway: N(2)-formyl-N(1)-(5-phospho-D-ribosyl)glycinamide from N(1)-(5-phospho-D-ribosyl)glycinamide (10-formyl THF route)
Step 1 of 1: Trifunctional purine biosynthetic protein adenosine-3, gene ade3, UniProt P16340, EC 6.3.4.13, 6.3.3.1, 2.1.2.2
  5-phospho-beta-D-ribosylamine + glycine + ATP = N(1)-(5-phospho-beta-D-ribosyl)glycinamide + ADP + phosphate + H(+) [RHEA:17453]
  2-formamido-N(1)-(5-O-phospho-beta-D-ribosyl)acetamidine + ATP = 5-amino-1-(5-phospho-beta-D-ribosyl)imidazole + ADP + phosphate + H(+) [RHEA:23032]
  N(1)-(5-phospho-beta-D-ribosyl)glycinamide + (6R)-10-formyltetrahydrofolate = N(2)-formyl-N(1)-(5-phospho-beta-D-ribosyl)glycinamide + (6S)-5,6,7,8-tetrahydrofolate + H(+) [RHEA:15053]
  Function: Trifunctional enzyme required for de novo purine biosynthesis.
  Evidence for the pathway: by similarity

Sub-pathway: 5-amino-1-(5-phospho-D-ribosyl)imidazole from N(2)-formyl-N(1)-(5-phospho-D-ribosyl)glycinamide
Step 2 of 2: Trifunctional purine biosynthetic protein adenosine-3, gene ade3, UniProt P16340, EC 6.3.4.13, 6.3.3.1, 2.1.2.2
  5-phospho-beta-D-ribosylamine + glycine + ATP = N(1)-(5-phospho-beta-D-ribosyl)glycinamide + ADP + phosphate + H(+) [RHEA:17453]
  2-formamido-N(1)-(5-O-phospho-beta-D-ribosyl)acetamidine + ATP = 5-amino-1-(5-phospho-beta-D-ribosyl)imidazole + ADP + phosphate + H(+) [RHEA:23032]
  N(1)-(5-phospho-beta-D-ribosyl)glycinamide + (6R)-10-formyltetrahydrofolate = N(2)-formyl-N(1)-(5-phospho-beta-D-ribosyl)glycinamide + (6S)-5,6,7,8-tetrahydrofolate + H(+) [RHEA:15053]
  Evidence for the pathway: by similarity
